Biochemical reactions in JAK1/JAK2-STAT1 pathway model (adapted from ())
Complex Systems Biology Approach To Understanding Coordination of JAK-STAT Signaling. Radina P. Soebiyanto, et al. Biosystems. ;90(3):830-842. PMC2128044, F1

Biochemical reactions in JAK1/JAK2-STAT1 pathway model (adapted from ()). Here ⊘ represents degradation. Numbers in bold (1–5) represent module.

Automatic matches of the figure's words to Homo sapiens gene names (unchecked): JAK1, TYK2, MTPN, JAK3, JAK2, PTPN11, PPP4C, PORCN, SOCS1
